Organism: Homo sapiens

Receptors in cell-cell communication lists:
1. FGFR1 (Fibroblast growth factor receptor 1): listed by CellTalkDB, EMBRACE (via LIANA), LIANA consensus, LRdb, NicheNet v1, NicheNet v2, OmniPath ligrecextra, Pavlicev 2017, Ramilowski 2015, iTALK; putative; growth factor; PMID 16597617
2. FGFR2 (Fibroblast growth factor receptor 2): listed by CellTalkDB, EMBRACE (via LIANA), LIANA consensus, LRdb, NicheNet v1, NicheNet v2, OmniPath ligrecextra, Pavlicev 2017, Ramilowski 2015, iTALK; putative; growth factor; PMID 16597617
3. FGFR4 (Fibroblast growth factor receptor 4): listed by CellTalkDB, EMBRACE (via LIANA), LRdb, NicheNet v1, NicheNet v2, OmniPath ligrecextra, Pavlicev 2017, Qiao 2014, Ramilowski 2015, iTALK; putative; growth factor; PMID 16597617
4. FGFR3 (Fibroblast growth factor receptor 3): listed by CellTalkDB, EMBRACE (via LIANA), LRdb, NicheNet v1, NicheNet v2, OmniPath ligrecextra, Pavlicev 2017, Ramilowski 2015, iTALK; putative; growth factor; PMID 16597617
5. SCN10A (Sodium channel protein type 10 subunit alpha): listed by NicheNet v2
6. SCN11A (Sodium channel protein type 11 subunit alpha): listed by NicheNet v2
7. SCN1A (Sodium channel protein type 1 subunit alpha): listed by NicheNet v2
8. SCN2A (Sodium channel protein type 2 subunit alpha): listed by NicheNet v2
9. SCN3A (Sodium channel protein type 3 subunit alpha): listed by NicheNet v2
10. SCN4A (Sodium channel protein type 4 subunit alpha): listed by NicheNet v2
11. SCN5A (Sodium channel protein type 5 subunit alpha): listed by NicheNet v2
12. SCN8A (Sodium channel protein type 8 subunit alpha): listed by NicheNet v2
13. SCN9A (Sodium channel protein type 9 subunit alpha): listed by NicheNet v2

Ligand: FGF14
Protein name: Fibroblast growth factor 14